Reaction: formaldehyde + CO2 + succinate + cytosine = 2-oxoglutarate + 3-methylcytosine + O2
Mass and charge balanced.

The same reaction in each source database:
- ModelSEED: O2 + 2-Oxoglutarate + N3-methylcytosine = CO2 + Succinate + Formaldehyde + H+ + Cytosine

Names: RXN0-985.c; DNA oxidative demethylase
EC numbers: 1.14.11.33 (DNA oxidative demethylase)
Source identifiers: ModelSEED rxn26486
MetaNetX MNXR177770
